Heme A biosynthesis in Wolbachia sp. subsp. Brugia malayi (strain TRS)

Class: Porphyrin-containing compound metabolism

Sub-pathway: heme A from heme O
Step 1 of 1: Heme A synthase, gene ctaA (Wbm0456), UniProt Q5GSI0, EC 1.17.99.9
  Fe(II)-heme o + 2 A + H2O => Fe(II)-heme a + 2 AH2 [RHEA:63388]
  Cofactors: heme b
  Location: Cell membrane; Multi-pass membrane protein
  Function: Catalyzes the conversion of heme O to heme A by two successive hydroxylations of the methyl group at C8. The first hydroxylation forms heme I, the second hydroxylation results in an unstable dihydroxymethyl group, which spontaneously dehydrates, resulting in the formyl group of heme A.
  Evidence for the pathway: by sequence model
